Lipopolysaccharide Biosynthesis Recycling in Escherichia coli O103:H2 str. 12009
Subsystem of iECO103_1326, a genome-scale metabolic model of Escherichia coli O103:H2 str. 12009. It holds 2 reactions and 6 genes.

1. Phosphoethanolamine lipid IVa transport via vector periplasm to extracellular
   Periplasmic lipid A binding protein + 1' Phosphoethanolamin lipidIVa → 1' Phosphoethanolamin lipidIVa  (periplasm)
   Genes: (lptB [ECO103_3948] and lptF [ECO103_5057] and lptG [ECO103_5058]) or (lptB [ECO103_3948] and lptF [ECO103_5057] and lptG [ECO103_5058] and lptC [ECO103_3946])
   MetaNetX MNXR138264

2. Phosphoethanolamine lipid IVa transport via vector periplasm to extracellular
   1' Phosphoethanolamin lipidIVa [periplasm] → Periplasmic lipid A binding protein [periplasm] + 1' Phosphoethanolamin lipidIVa [extracellular space]
   Genes: imp [ECO103_0057] and rlpB [ECO103_0648]
   MetaNetX MNXR138265

Genes: lptB, lptF, lptG, lptC, imp, rlpB